KIAA0556 - ciliary basal body component mutated in Joubert syndrome - PMID:26714646 - KRC
Organism: Homo sapiens, Caenorhabditis elegans, Mus musculus
Type: Gene Ontology causal activity model

Activities:
1. microtubule binding, enabled by KATNIP [direct assay: PMID 26714646]
   occurs in: 9+2 motile cilium [PMID 26714646]
   part of: negative regulation of motile cilium assembly [PMID 26714646]

2. activity of Katnip [mutant phenotype: PMID 26714646]
   is causally upstream of or within cerebrospinal fluid circulation [mutant phenotype: PMID 26714646]

3. activity of K04F10.2 [genetic interaction: PMID 26714646]
   is causally upstream of or within motile cilium assembly [genetic interaction: PMID 26714646]

4. activity of arl-13 [genetic interaction: PMID 26714646]
   is causally upstream of or within motile cilium assembly [genetic interaction: PMID 26714646]

5. protein binding, enabled by KATNIP [physical interaction: PMID 26714646]

6. protein binding, enabled by KATNBL1 [physical interaction: PMID 26714646]

7. intraciliary transport particle B binding, enabled by KATNIP [direct assay: PMID 26714646]

8. tubulin binding, enabled by KATNIP [direct assay: PMID 26714646]
Other statements:
- K04F10.2 (located in ciliary base) [direct assay: PMID 26714646]
- KATNIP (active in ciliary base) [direct assay: PMID 26714646]

Gene products: K04F10.2, KATNBL1, KATNIP, Katnip, arl-13